14 reactions in ModelSEED biochemistry, ordered through shared intermediates.

1. Hydroquinone:oxygen oxidoreductase (rxn01699): O2 + 2 Quinol => 2 H2O + 2 Chinone. EC 1.14.18.1
2. unnamed reaction (rxn48512): L-Cysteine + Chinone => 2-amino-3-[(2,5-dihydroxyphenyl)sulfanyl]propanoate
3. unnamed reaction (rxn44680): L-Cysteine + 4 Acceptor + 2-amino-3-[(2,5-dihydroxyphenyl)sulfanyl]propanoate <=> H2O + CO2 + H+ + 4 Donor-H2 + (4R)-2-(6-hydroxy-1,3-benzothiazol-2-yl)-4,5-dihydro-1,3-thiazole-4-carboxylate
4. unnamed reaction (rxn41612): PPi + (L-firefly luciferyl)adenylate => ATP + H+ + (4R)-2-(6-hydroxy-1,3-benzothiazol-2-yl)-4,5-dihydro-1,3-thiazole-4-carboxylate
5. unnamed reaction (rxn42909): CoA + (L-firefly luciferyl)adenylate => AMP + H+ + L-firefly luciferyl-CoA
6. unnamed reaction (rxn44346): D-firefly luciferyl-CoA <=> L-firefly luciferyl-CoA. EC 5.1.99.M3; dG'0 0.0 +/- 0.0 kcal/mol (eQuilibrator)
7. unnamed reaction (rxn46078): D-Glucose + Quinol => H2O + Ursin. dG'0 -13.8 +/- 0.4 kcal/mol (eQuilibrator)
8. unnamed reaction (rxn47914): H2O + D-firefly luciferyl-CoA => CoA + H+ + Photinus luciferin. dG'0 -6.9 +/- 0.4 kcal/mol (eQuilibrator)
9. unnamed reaction (rxn47812): ATP + H+ + Photinus luciferin <=> PPi + (D-firefly luciferyl)adenylate
10. unnamed reaction (rxn43288): O2 + (D-firefly luciferyl)adenylate <=> AMP + H+ + hn + firefly oxyluciferin-dioxetanone
11. Cyclic Electron Transport Chain (rxn33887): hn <=> (nothing)
12. unnamed reaction (rxn41188): L-Cysteine + Acceptor + 2-cyano-6-hydroxybenzothiazole <=> NH3 + Donor-H2 + (4R)-2-(6-hydroxy-1,3-benzothiazol-2-yl)-4,5-dihydro-1,3-thiazole-4-carboxylate
13. unnamed reaction (rxn42152): H2O + Oxidized Photinus luciferin + Donor-H2 <=> H+ + Thioglycolate + Acceptor + 2-cyano-6-hydroxybenzothiazole. EC 3.12.1.M1
14. unnamed reaction (rxn47114): firefly oxyluciferin-dioxetanone => CO2 + H+ + Oxidized Photinus luciferin

Name of this MetaCyc pathway: firefly bioluminescence
Classes: Bioluminescence